EC 1.8.4.2: protein-disulfide reductase (glutathione)

Reaction catalysed:
- [protein]-disulfide + 2 glutathione = [protein]-dithiol + glutathione disulfide
Other names: glutathione--insulin transhydrogenase; insulin reductase
Comments:
- Reduces insulin and some other proteins.
Class: Oxidoreductases (EC 1.-.-.-) > Acting on a sulfur group of donors (EC 1.8.-.-) > With a disulfide as acceptor (EC 1.8.4.-)
Rhea reactions: [protein]-disulfide + 2 glutathione = [protein]-dithiol + glutathione disulfide (RHEA:21064)

Swiss-Prot proteins (10 in 7 organisms):
- Bos taurus (Bovine): TXNDC12 (Q5E936)
- Epinephelus coioides (Orange-spotted grouper) (Epinephelus nebulosus): Txndc12 (H9D1R1)
- Homo sapiens (Human): DNAJC10 (Q8IXB1), TXNDC12 (O95881)
- Mus musculus (Mouse): Dnajc10 (Q9DC23), Txndc12 (Q9CQU0)
- Pongo abelii (Sumatran orangutan) (Pongo pygmaeus abelii): DNAJC10 (Q5R5L3)
- Rattus norvegicus (Rat): Dnajc10 (Q498R3), Txndc12 (Q498E0)
- Xenopus laevis (African clawed frog): dnajc10 (Q6NRT6)
